Curated chemical-gene interactions, Comparative Toxicogenomics Database
Organism: Homo sapiens

The compound results in increased expression of mRNA:
- C1QA, C1QB, CASP7, CCNA2, CD8A, CD8B, CDCA7, CDYL2, CRTAM, DNAI3, FABP5, GBP5, GPR15, IFNG, IGF1R, IGKC, IGKV1OR15-118, MCOLN2, MID2, MPLKIP, MSC, MT-ND1, MT-ND3, NUGGC, PTTG1, SERPING1, SIGLEC6, SLC25A19, SNRPN, TIGIT, TRIM69, TYMS, VCAM1 (PMID 22303338)

The compound affects the expression of mRNA:
- CFAP161, IFI27, IFI44L (PMID 22303338)

The compound results in decreased expression of mRNA:
- FAM153B (PMID 22303338)

The compound results in decreased expression of protein:
- SLC6A3 (PMID 9763484)

Compound: monomethylpropion (MeSH C047806)
